Pathway figure: NAD+ metabolism and the control of energy homeostasis - a balancing act between mitochondria and the nucleus
Paper: NAD+ metabolism and the control of energy homeostasis - a balancing act between mitochondria and the nucleus. Carles Cantó, et al. Cell Metab. ;22(1):31-53. PMC4487780, F3

Caption: A. NAD+ is an essential coenzyme for sirtuin, PARP and CD38 activity, all of which metabolize NAD+ into NAM. Glycolysis and the TCA cycle also consume available NAD+ for the production of NADH, providing reducing equivalents for either lactate dehydrogenase (LDH) or the electron transport chain (ETC). Red font indicates environmental or physiological stimuli that activate sirtuins by increasing NAD+ while blue font indicates a reduction in NAD+, thereby diminishing sirtuin activity. NAM can be shunted away from NAD+ production following methylation by NNMT, a pathway activated by a HFD or with long term or high doses of NAM, which can favor the development of a fatty liver, due to reductions in available methyl groups. In contrast, NNMT depletion by NNMT-antisense oligonucleotides in animals, or mNAM supplementation in cells reduces NAM methylation. With a HFD, NAD+ can be reduced by elevating energy availability and NADH production, while exercise, fasting and CR reverses this process providing more NAD+ for sirtuin activation and protein deacetylation. NR supplementation or intraperitoneal NMN increases NAD+ availability via the NAD+ salvage pathway in mice. Ultimately, SIRT1 induces mitochondrial biogenesis, energy expenditure, antioxidant defenses, and lifespan extension by a mechanism that involves the mitochondrial unfolded protein response (UPRmt). PARPs consume NAD+, reducing SIRT1 activity, by increasing PARylation of DNA and proteins during aging, cancer, neurodegeneration, and mitochondrial diseases. B. SIRT1 negatively regulates PARP1 through the inhibition of transcription and possibly through deacetylation. Reciprocally, PARP1 inhibits SIRT1 by limiting NAD+ levels, while PARP2 directly inhibits SIRT1 transcription. Interestingly, PARP1 is required for the transcriptional co-activation of NF-κB, while SIRT1 inhibits NF-κB activity through the deacetylation of RelA/p65. In addition, PARP1 and SIRT1 oppositely regulate p53 nuclear accumulation and activation following cytotoxic stress. Since the Km of PARP1 for NAD+ is lower than that of SIRT1, as NAD+ levels drop following cell stress or senescence SIRT1 becomes less effective at regulating PARP1, and inhibiting inflammation or cell death through the inactivation of NF-κB and p53. Dashed arrows indicate pathways that need further validation.
